MNXR130936: alcohol dehydrogenase

Reaction: NADH + N-Benzyl-3-pyrrolidinone = (S)-N-Benzyl-3-pyrrolidinol + NAD(+)
Not balanced or not checked.
EC numbers: 1.1.1.1 (alcohol dehydrogenase)

The same reaction in each source database:
- SABIO-RK 11943: NADH + H+ + N-Benzyl-3-pyrrolidinone = NAD+ + (S)-N-Benzyl-3-pyrrolidinol
